# Lrrtm1
Organism: Rattus norvegicus
Protein name: Leucine-rich repeat transmembrane neuronal protein 1

Ligands in cell-cell communication lists:
Nrxn1 (Neurexin-1): listed by ConnectomeDB2025; PMID 20519524